Causal activity model. Organism: Mus musculus.

1. activity of Gpr108 [direct assay: PMID 37330913]
   occurs in: Golgi apparatus [PMID 37330913]
2. activity of Gpr108 [mutant phenotype: PMID 37330913]
   is causally upstream of or within defense response to virus [mutant phenotype: PMID 37330913]
3. activity of Gpr108 [mutant phenotype: PMID 37330913]
   is causally upstream of or within type I interferon-mediated signaling pathway [mutant phenotype: PMID 37330913]
4. activity of Gpr108 [mutant phenotype: PMID 37330913]
   is causally upstream of or within cytokine production [mutant phenotype: PMID 37330913]
5. activity of Gpr108 [genetic interaction: PMID 37330913]
   is causally upstream of or within protein catabolic process [genetic interaction: PMID 37330913]
6. activity of Smurf1 [genetic interaction: PMID 37330913]
   is causally upstream of or within protein catabolic process [genetic interaction: PMID 37330913]
7. activity of Smurf1 [mutant phenotype: PMID 37330913]
   is causally upstream of or within defense response to virus [mutant phenotype: PMID 37330913]
8. activity of Smurf1 [mutant phenotype: PMID 37330913]
   is causally upstream of or within autophagy [mutant phenotype: PMID 37330913]
9. activity of Smurf1 [mutant phenotype: PMID 37330913]
   is causally upstream of or within protein K63-linked ubiquitination [mutant phenotype: PMID 37330913]
10. molecular adaptor activity, enabled by Gpr108 [mutant phenotype: PMID 37330913]
   directly positively regulates (+) step 11 (Smurf1 ubiquitin protein ligase activity) [mutant phenotype: PMID 37330913]
11. ubiquitin protein ligase activity, enabled by Smurf1 [mutant phenotype: PMID 37330913]
12. protein binding, enabled by Irf3 [physical interaction: PMID 37330913]
13. protein binding, enabled by Smurf1 [physical interaction: PMID 37330913]

Gene products: Gpr108, Irf3, Smurf1

Model: Gpr108, Smurf1, Irf3 mouse PMID:37330913